guanylurea hydrolase
KEGG ortholog K28690
Symbol: guuH
EC: 3.5.1.139

## Reactions catalysed
Guanylurea + H2O <=> Guanidine + Ammonia + CO2 (R13625)
Guanylurea + H2O <=> Guanidine + Carbamate (R13627)

## Pathways
Atrazine degradation (map00791)
Microbial metabolism in diverse environments (map01120)

## Functional classification
Enzymes > 3. Hydrolases > 3.5  Acting on carbon-nitrogen bonds, other than peptide bonds > 3.5.1  In linear amides > 3.5.1.139  guanylurea hydrolase

## Cross-references
COG: COG1335

## References
Tassoulas LJ et al. Filling in the Gaps in Metformin Biodegradation: a New Enzyme and a Metabolic Pathway for Guanylurea. Appl Environ Microbiol 87:AEM.03003-20 (2021) doi:10.1128/AEM.03003-20
